A KEGG ortholog group

## Pathways
  Nucleocytoplasmic transport (map03013)

## Diseases
  Limb-girdle muscular dystrophy (H00593)

## Functional classification
  KEGG Orthology (KO) > Brite Hierarchies > Protein families: genetic information processing > Spliceosome
  Spliceosome > Other splicing related proteins > Proteins involved in snRNP biogenesis > Other proteins involved in snRNP biogenesis

The ortholog described above: snurportin-1
KEGG ortholog K13151
Symbol: SNUPN, RNUT1

## Genes in model organisms
  Homo sapiens (human): SNUPN
  Mus musculus (house mouse): Snupn
  Drosophila melanogaster (fruit fly): Snup, CG42304
  Caenorhabditis elegans (nematode): F23F1.5
  Arabidopsis thaliana (thale cress): AT4G24880
  Rattus norvegicus (rat): Snupn
  Danio rerio (zebrafish): snupn
  Oryza sativa japonica (Japanese rice): 4326461

## References
  Narayanan U et al. SMN, the spinal muscular atrophy protein, forms a pre-import snRNP complex with snurportin1 and importin beta. Hum Mol Genet 11:1785-95 (2002) doi:10.1093/hmg/11.15.1785
  Huber J et al. Snurportin1, an m3G-cap-specific nuclear import receptor with a novel domain structure. EMBO J 17:4114-26 (1998) PMID:9670026
